Mitochondrial DNA Mutations in Cardiovascular Diseases
The Role of Mitochondrial DNA Mutations in Cardiovascular Diseases. Siarhei A. Dabravolski, et al. Int J Mol Sci. 2022 Jan;23(2):952. PMC8778138, F1

Potential pathways affected by mtDNA mutations and associated with CVD. The mtDNA mutations lead to a decreased level of tRNAs and protein synthesis (including proteins involved in mitochondrial OXPHOS), and increased ROS production and, subsequently, mitochondrial oxidative stress and cell apoptosis. High ROS levels tend to cause more mutations in mtDNA during its replication. OXPHOS malfunction leads to lower ATP output and the collapse of the mitochondrial membrane potential, thus changing the ATP/ADP ratio, interrupting normal ion traffic and stimulating glycolysis as an alternative ATP-generation pathway. An impaired Ca2+ metabolism can cause the accumulation of Ca2+ in the cytosol, with low concentrations in mitochondria and extracellular space, which may result in cell swelling and death. Red arrows represent decrease, blue – increase of a particular process/parameter.
